Reaction: 2-Chloro-cis,cis-muconate <-> HCl + trans-4-Carboxymethylenebut-2-en-4-olide (SABIO-RK)